Organism: Homo sapiens
Source: Almen2009, functional category of intercellular communication
Parent category: transporter

Members (33):
- ATP1B1, ATP1B2, ATP1B3, ATP4B, CACHD1, CACNA2D3, CACNA2D4, CACNG1, CACNG2, CACNG3, CACNG4, CACNG6, CACNG7, CACNG8, KCNE1, KCNE2, KCNE3, KCNE5, KCNMB1, KCNMB3, KCNMB4, NKAIN1, NKAIN2, NKAIN3, NKAIN4, PKD1, PKD1L1, PKD1L2, PKD1L3, SCN1B, SCN2B, SCN3B, SCN4B

Category: auxiliary transport unit